MNXR172247: 9beta-pimara-7,15-diene oxidase

Reaction: syn-Stemod-13(17)-ene + 3 O2 + 3 NADPH = syn-Stemoden-19-oate + 3 NADP(+) + 4 H2O
Not balanced or not checked.
Compounds:
- syn-Stemod-13(17)-ene (MNXM1099719; sabiorkM:30179)
- O2 (MNXM735438; chebi:15379), O2, charge 0, SMILES O=O
- NADPH (MNXM738702; chebi:57783), C21H26N7O17P3, charge -4, SMILES NC(=O)C1=CN([C@@H]2O[C@H](COP(=O)([O-])OP(=O)([O-])OC[C@H]3O[C@@H](N4C=NC5=C4N=CN=C5N)[C@H](OP(=O)([O-])[O-])[C@@H]3O)[C@@H](O)[C@H]2O)C=CC1
- syn-Stemoden-19-oate (MNXM21947; keggC:C20208), C20H30O2, charge 0, SMILES C=C1CC[C@@]23C[C@@H]1C[C@@H]2CC[C@@H]1[C@]3(C)CCC[C@]1(C)C(=O)O
- NADP(+) (MNXM5; chebi:58349), C21H25N7O17P3, charge -3, SMILES NC(=O)C1=CC=C[N+]([C@@H]2O[C@H](COP(=O)([O-])OP(=O)([O-])OC[C@H]3O[C@@H](N4C=NC5=C4N=CN=C5N)[C@H](OP(=O)([O-])[O-])[C@@H]3O)[C@@H](O)[C@H]2O)=C1
- H2O (WATER; mnx:WATER), H2O, charge 0, SMILES [H]O[H]
EC numbers: 1.14.14.111 (9beta-pimara-7,15-diene oxidase)

The same reaction in each source database:
- SABIO-RK 14364: 3 NADPH + 3 O2 + syn-Stemod-13(17)-ene = 4 H2O + 3 NADP+ + syn-Stemoden-19-oate
